Regulon: TIS11 regulon
Organism: Saccharomyces cerevisiae S288c
Source: YEASTRACT+
Targets: 322 genes: 0 with DNA binding evidence, 322 with expression evidence, 0 with both
Sign: positive means that the factor raises the gene's expression
Systematic name: YLR136C
Product: Tis11p

Microarray analysis - WT vs TF Deletion (indirect evidence; Reimand 2010, PMID 20385592). Strain BY4741; S288C; R1158. Condition: Standard YPD conditions Dataset ewxtracted from The Longhorn Array Database (LAD). Transcription factor gene deletion. Genes negatively regulated (147):
PHO5, SEC66, YCL068C, SPB1, BUD3, HMRA1, YCR097W-A, CDC13, RPL35A, RPL41A, RPL41B, RPP1A, RPL31A, RPS29B, EMC10, HTB1, PHM6, RPS17B, MFA1, RPL27B, RPL37B, QCR7, MNN1, SBH2, ALD5,
RPL23B, RPS26B, STE2, BUD27, LPD1, RPL29, YGL102C, RPB9, AGA2, RPL24A, LEU1, RPL26B, RPS23A, RPL24B, YGR151C, CPD1, PXR1, ARN2, TIM10, RPL27A, RPS27B, CUP1-1, NOP10, LRP1, SPL2,
RPL42B, RPC10, BAT1, PCL7, EMC5, FAF1, BAR1, URM1, DJP1, RPA34, ISY1, RPL43B, TIM8, URA1, STE6, EBP2, ELF1, RPS27A, OAC1, RPS21A, PRP16, RPL40B, YLL054C, BRE2, SNF7,
FCF2, BUD28, RPL37A, RPS30A, GAS2, DIC1, YLR349W, YLR416C, URA4, RPN13, YML108W, PML39, UTP14, YML082W, ATP18, SPC2, IOC4, YMR158C-A, RPL36A, RPS10B, YMR245W, TIF11, KRI1, SUI1, PDR16,
RPL42A, YNL150W, LSM7, YNL146W, NOP15, TOM7, HHF2, MRP7, NOP8, RIB4, RPL25, MDH2, ZEO1, HSP10, TOM6, BUD21, OST2, RPS30B, TOA1, SLK19, RPB10, YOR225W, ISU2, RPL33B, PUS7,
TMA16, RBL2, RPS10A, YOR345C, GDH1, FIT2, FIT3, PLC1, YAR1, APL5, NOP53, RPL33A, YPL044C, NOP4, ECM23, VTC3, TPO3, SPC72, PHO11, MIX23, LSM2, HHF1

Microarray analysis - WT vs TF Deletion (indirect evidence; Reimand 2010, PMID 20385592). Strain BY4741; S288C; R1158. Condition: Standard YPD conditions Dataset ewxtracted from The Longhorn Array Database (LAD). Transcription factor gene deletion. Genes positively regulated (175):
ADH5, TSC10, PAU24, HMLALPHA1, YCL065W, FUS1, LEU2, ILV6, YCR013C, MATALPHA1, YCR041W, YIH1, SOL2, ABP1, SED1, YDR199W, DPL1, TRR1, SAM2, YDR541C, PRB1, UTR4, URA3, CHO1, EDC2,
YER152C, OXA1, YFL067W, TUB2, SAD1, YFR006W, CSS2, DUG1, HAP2, VRG4, SIP2, YIP4, VPS73, MF(ALPHA)2, RAD6, RME1, YGR137W, YIP1, YGR176W, PBP1, CRH1, TDH3, PCT1, SCW4, BGL2,
MRP4, THR1, VMA16, YHR112C, EPT1, CHS7, SSP1, GPI16, ERG9, YHR219W, RRD1, PKP1, YIR016W, LYS1, IRC24, YIR043C, NCE101, CIS3, SAG1, MET3, YJR020W, MIR1, IME1, YJR115W, STE24,
BAT2, HXT16, STE3, YKL177W, MCD4, CWP1, TEF4, IXR1, YKR012C, PRY2, GAP1, UTH1, YSR3, LAS1, PTR2, POM33, DPS1, PAU23, AFB1, YLR041W, ERG3, ALT1, ICT1, YLR101C, TIS11,
YLR159W, MSS51, YLR302C, MET17, YLR339C, RPP0, YLR374C, CSR1, MRPL4, ERG13, TUB1, RIM11, YMR141C, LDO16, INP2, ALD3, GAS3, ROY1, SCS7, DSK2, YMR304C-A, SCW10, KRE1, TOS6, PRM1,
MET2, YIF1, YNL190W, DMA2, YNL058C, YNL057W, POR1, LAP2, AGA1, PAU6, MDY2, ADH1, RRT8, TOS7, TIR2, AKR2, RPL3, MSA1, YOR072W, LPX1, MCA1, WTM2, WTM1, DGA1, ENV9,
SRL1, YOR248W, PYK2, MEK1, YOR376W, ERR2, YPL247C, RBD2, YPL229W, TPK2, MF(ALPHA)1, SVS1, SSU1, HTC1, CAM1, YPR078C, FUN26, SYN8, CYS3, RPL4A, TIP1, PRY1, YGR109W-A, YIL082W-A, YIL082W
